Regulon: ZFP7 regulon
Species: Arabidopsis thaliana
Database: AGRIS AtRegNet
Regulator gene: AT1G24625, zinc finger protein 7

Targets (8):
- BLH3 (AT1G75410), BEL1-like homeodomain 3: direct, Taylor-Teeples et al. 2014, PMID 25533953
- PHB (AT2G34710), Homeobox-leucine zipper family protein / lipid-binding START domain-containing protein: direct, Taylor-Teeples et al. 2014, PMID 25533953
- IRX9 (AT2G37090), Nucleotide-diphospho-sugar transferases superfamily protein: direct, Taylor-Teeples et al. 2014, PMID 25533953
- PGSIP1 (AT3G18660), plant glycogenin-like starch initiation protein 1: direct, Taylor-Teeples et al. 2014, PMID 25533953
- GLP10 (AT3G62020), germin-like protein 10: direct, Taylor-Teeples et al. 2014, PMID 25533953
- AT4G28370, RING/U-box superfamily protein: direct, Taylor-Teeples et al. 2014, PMID 25533953
- LAC17 (AT5G60020), laccase 17: direct, Taylor-Teeples et al. 2014, PMID 25533953
- REV (AT5G60690), Homeobox-leucine zipper family protein / lipid-binding START domain-containing protein: direct, Taylor-Teeples et al. 2014, PMID 25533953
